long-chain fatty acyl-[mycocerosate synthase] (cpd42431) in ModelSEED biochemistry

Formed in:
- ATP + Carboxylic acid + holo-[mycocerosate synthase] <=> PPi + AMP + long-chain fatty acyl-[mycocerosate synthase] (rxn48639)
- 5'-Acylphosphoadenosine + holo-[mycocerosate synthase] <=> AMP + H+ + long-chain fatty acyl-[mycocerosate synthase] (rxn53303)
Consumed in:
- 8 NADPH + 12 H+ + 4 L-methylmalonyl-CoA + long-chain fatty acyl-[mycocerosate synthase] <=> 4 H2O + 8 NADP + 4 CoA + 4 CO2 + tetramethylated-mycocerosoyl-[mycocerosate synthase] (rxn48627)
- 6 NADPH + 9 H+ + 3 L-methylmalonyl-CoA + long-chain fatty acyl-[mycocerosate synthase] <=> 3 H2O + 6 NADP + 3 CoA + 3 CO2 + trimethylated-mycocerosoyl-[mycocerosate synthase] (rxn52944)